Curated chemical-gene interactions, Comparative Toxicogenomics Database
Organism: Aves

Interactions in context:
- the compound binds to and results in increased activity of THRA protein (PMID 17532181)
- the compound inhibits the reaction [Triiodothyronine binds to and results in increased activity of THRA protein] (PMID 17532181)

Compound: 2,4,6-triiodophenol (MeSH C066859)
